# RELN
Type: protein
Organism: Homo sapiens
Identifier: P78509
Protein name: Reelin

Curated causal relations that act on it:
FOXP2 (Forkhead box protein P2) increases the expression of RELN by transcriptional regulation.
  Evidence (PMID 25232744; Homo sapiens, brain): By interacting with CASK, TBR1 regulates several ASD candidate genes, such as GRIN2B, AUTS2 and RELN—all of which are recurrently mutated in ASD. In areas of the brain with overlapping expression patterns, such as in glutamatergic layer 6 neurons, the TBR1–FOXP2 interaction may result in co-ordinated regulation of common downstream targets.

KLF2 (Krueppel-like factor 2) increases the expression of RELN by transcriptional regulation.
  Evidence (PMID 21530336; Homo sapiens): KLF2 transactivates the reelin promoter in K562 cells.

TOP2B (DNA topoisomerase 2-beta) increases the expression of RELN by transcriptional regulation (indirect).
  Evidence (PMID 24463367; Homo sapiens): While Top2a is essential in proliferating cells and has been linked to DNA replication and chromosome condensation/segregation, Top2b has been clearly indicated in regulating gene expression (e.g. Reln, Dab1, Catna2, Cdh13, Sst, Pbx3, and Epha7) during brain development

DNMT1 (DNA (cytosine-5)-methyltransferase 1) represses the expression of RELN by transcriptional regulation (indirect).
  Evidence (PMID 19029285; Homo sapiens): induction of the reelin and GAD67 mRNAs is accompanied by the dissociation of repressor complexes containing all three DNMTs, MeCP2, and HDAC1 from the corresponding promoters and by increased local histone acetylation.

HDAC1 (Histone deacetylase 1) represses the expression of RELN by transcriptional regulation (indirect).
  Evidence (PMID 19029285; Homo sapiens): induction of the reelin and GAD67 mRNAs is accompanied by the dissociation of repressor complexes containing all three DNMTs, MeCP2, and HDAC1 from the corresponding promoters and by increased local histone acetylation.

MECP2 (Methyl-CpG-binding protein 2) represses the expression of RELN by transcriptional regulation (indirect).
  Evidence (PMID 19029285; Homo sapiens): induction of the reelin and GAD67 mRNAs is accompanied by the dissociation of repressor complexes containing all three DNMTs, MeCP2, and HDAC1 from the corresponding promoters and by increased local histone acetylation.